Organism: Homo sapiens
Source: CollecTRI2
Regulator class: DNA-binding transcription factor
Content: signed links from curated resources and from text mining of abstracts (ExTRI2); counts in brackets are statements of an increase or a decrease

Activated targets (1):
- APC (APC regulator of Wnt signaling pathway): ExTRI2; PMID 17540840

Repressed targets (2):
- VWF (von Willebrand factor): ExTRI2; PMID 37991024
- CST3 (cystatin C): ExTRI2; PMID 37991024

Targets with no sign in the literature, given a positive sign by the database's default rules (1):
- SELP (selectin P): ExTRI2; PMID 22234620

Regulator: ZNF85 (zinc finger protein 85)
